One subsystem of iSBO_1134, a genome-scale metabolic model of Shigella boydii Sb227: 384 reactions.

Boundary reactions, extracellular space, leaves the system: (R)-Propane-1,2-diol; (S)-Propane-1,2-diol; 1,4-alpha-D-glucan; 1,5-Diaminopentane; 2',3'-Cyclic AMP; 2',3'-Cyclic CMP; 2',3'-Cyclic GMP; 2',3'-Cyclic UMP; AMP; 2,3-diaminopropionate; N-Acetyl-D-glucosamine(anhydrous)N-Acetylmuramic acid; Meso-2,6-Diaminoheptanedioate; L-Arabinose; 2-Dehydro-3-deoxy-D-gluconate; Arbutin; 3,4-Dihydroxyphenylacetaldehyde; Aerobactin minus Fe3; 3 AMP; Aerobactin; L-Arginine; 3 CMP; L-Ascorbate; L-Asparagine; Guanosine 3 phosphate; Arsenite; L-Aspartate; Biotin; Butyrate (n-C4:0); Butanesulfonate; Cobinamide; Cadmium; Cys Gly; 3-hydroxycinnamic acid; Choline; D-Fructuronate; N,N'-diacetylchitobiose; Citrate; L-Fucose; 3-Hydroxypropanoate; Chloramphenicol; Fumarate; Fusidic acid; 3-(3-hydroxy-phenyl)propionate; D-Glucose 1-phosphate; Sn-Glycero-3-phosphocholine; CMP; 3 UMP; Core oligosaccharide lipid A; Core oligosaccharide lipid A diphosphate; Sn-Glycero-3-phosphoethanolamine; Glycerophosphoglycerol; Sn-Glycero-3-phospho-1-inositol; 4-Aminobutanoate; Glycerophosphoserine; D-Glucose 6-phosphate; Coprogen; Coprogen unloaded (no Fe(III)); 4-Hydroxyphenylacetaldehyde; L-Carnitine; D-Carnitine; Cytosine; Cu+; D-Galactose; Beta D-Galactose; Alpha-D-Galactose 1-phosphate; D-Galactarate; D-Galactonate; L-Galactonate; Hydrogen cyanide; Cyanate; D-Cysteine; Galactitol; 5-Dehydro-D-gluconate; D-Galacturonate; D-Glucosamine; L-Cysteine; Cytidine; Deoxyadenosine; DAMP; D-Glucosamine 6-phosphate; 5-Methylthio-D-ribose; Gamma-butyrobetaine; GDP; Decanoate (n-C10:0); DCMP; Deoxycytidine; Dodecanoate (n-C12:0); L-alanine-D-glutamate; DGMP; Deoxyguanosine; D-Gluconate; D-Glucarate; D-Glucuronate; L-alanine-D-glutamate-meso-2,6-diaminoheptanedioate; D-Glucuronate 1-phosphate; L-Glutamine; L-Glutamate; Glycine; Dihydroxyacetone; DIMP C10H12N4O7P; Deoxyinosine; Dimethyl sulfide; D-Glyceraldehyde; Glycine betaine; Dimethyl sulfoxide; Glycerol; Dopamine; L-alanine-D-glutamate-meso-2,6-diaminoheptanedioate-D-alanine; Doxorubicin; (R)-Glycerate; Glycerol 2-phosphate; Glycerol 3-phosphate; DTMP; Glycolate; L-alanine-L-glutamate; GMP; DUMP; Deoxyuridine; (enterobacterial common antigen)x4 core oligosaccharide lipid A; Guanosine; Acetate; Oxidized glutathione; Phosphoethanolamine KDO(2)-lipid (A); Acetoacetate; Enterochelin; Ethanolamine; Reduced glutathione; GTP; Guanine; Ethanesulfonate; Hydrogen; Hydrogen peroxide; Ethanol; D-Fructose 6-phosphate; Formaldehyde; Hydrogen sulfide; Acetaldehyde; Fe(III)dicitrate; Ferric 2,3-dihydroxybenzoylserine; Hepta-acylated core oligosaccharide lipid A (E. coli); Hepta-acylated KDO(2)-lipid (A); Hexadecanoate (n-C16:0); Hexadecenoate (n-C16:1); Fe(III)hydroxamate; Mercury charged 2; N-Acetyl-D-galactosamine; L-Histidine; Fe(III)hydoxamate, unloaded; Ferrichrome; L-Homoserine.
Boundary reactions, extracellular space, leaves the system: N-Acetyl-D-galactosamine 1-phosphate; Hexanoate (n-C6:0); Hypoxanthine; Ferrichrome minus Fe(III); Fe-enterobactin; Generic ferrioxamine-Fe-III; N-Acetyl-D-glucosamine; Ferroxamine minus Fe(3); L-Idonate; Formate; L-Isoleucine; N-Acetyl-D-glucosamine 1-phosphate; IMP; Indole; D-Fructose; Fructoselysine; Myo-Inositol; Inosine; Isethionic acid; Maltotriose; Maltotetraose; N-Acetyl-D-mannosamine; D-Mannose; KDO(2)-lipid IV(A); D-Lactate; D-Mannose 6-phosphate; N-Acetylmuramate; 2(alpha-D-Mannosyl)-D-glycerate; Melibiose; L-Lactate; Lactose; Methanol; N-Acetylneuraminate; D-Methionine; L-Methionine; L-Leucine; KDO(2)-lipid (A); Cold adapted KDO(2)-lipid (A); 4-Amino-4-deoxy-L-arabinose modified core oligosaccharide lipid A; Lipoate; L-Lysine; L-Lyxose; L-methionine-R-sulfoxide; L-Methionine Sulfoxide; Minocycline; Myo-Inositol hexakisphosphate; D-Malate; L-Malate; O-Acetyl-L-serine; Maltose; Maltohexaose; Maltopentaose; S-Methyl-L-methionine; D-Mannitol; Methanesulfonate; Nitrous oxide; Adenine; Thymine; Thymidine; Trimethylamine; Trimethylamine N-oxide; Adenosine; Trehalose; L-Tryptophan; NMN; Adenosylcobalamin; Nitric oxide; Nitrite; Nitrate; Thiosulfate; Tetradecanoate (n-C14:0); Tetradecenoate (n-C14:1); Novobiocin; Silver; Tetracycline; (O16 antigen)x4 core oligosaccharide lipid A; Tyramine; Agmatine; L-Tyrosine; Superoxide anion; Octadecanoate (n-C18:0); Octadecenoate (n-C18:1); Octanoate (n-C8:0); Phosphotyrosine; UDP-N-acetyl-D-glucosamine; UDP-N-acetyl-D-galactosamine; Ornithine; UDPglucose; 2-Oxoglutarate; UDPgalactose; UDP-D-glucuronate; Orotate; Phenylacetaldehyde; Phenethylamine; Beta-Alanine; L-Phenylalanine; Protoheme; UMP; Uracil; Urea; Uridine; (R)-Pantothenate; L-Valine; D-Alanine; Xanthine; Propionate (n-C3:0); L-Alanine; Propanal; Phenylpropanoate; Xanthosine 5'-phosphate; Xanthosine; D-Xylose; Phosphonate; D-Alanyl-D-alanine; L-Xylulose; L-Proline; L-Prolinylglycine; Psicoselysine; O-Phospho-L-serine; D-Allose; Putrescine; Pyridoxamine; Pyridoxal; Pyridoxine; Pyruvate; Quinate; Allantoin; Alpha-D-Ribose 5-phosphate; Rifampin; D-Ribose; L-Rhamnose; D-Sorbitol; D-Serine; L-Serine; Shikimate; Sulfur dioxide; Sulfite; Spermidine; Succinate; Sucrose; Sulfoacetate; D-tartrate; L-tartrate; Taurine; Thiocyanate; L-Threonine; L-Threonine O-3-phosphate; Ferrioxamine-B-fe; 4-Hydroxyphenylacetate; Formamide.
Boundary reactions, extracellular space, leaves the system: Membrane LPS mixture; Salmochelin-SX; 4-Aminobenzoate; 2-Aminoethylphosphonate; Isocitrate; Phosphoenolpyruvate; Cellobiose; Ferrioxamine-B; Tricarballylate; R R 2 3 Butanediol C4H10O2; O-antigen-x20-core-oligosaccharide-lipid-A; 1,3-Propanediol; Ribitol; Benzoate; Trithionate; 4-Hydroxy-L-threonine; D-Arabitol; Ferrioxamine-E; Cis-Aconitate; 2-3-dihydroxybenzoylserine trimer; Tetrathionate; Residual-atoms-of-reaction-DMBZIDSYN; Salmochelin-S4; Undecaprenyl diphosphate galactose-rhamnose-mannose-abequose-acetyl; Iron; Oxaloacetate; Salmochelin-S2-Fe-III; Ferrioxamine-E-fe; L Cystine; KO-KDO-LIPID A; 2-3-dihydroxybenzoylserine trimer-Fe-III; Deoxyribose; 3 Hydroxyphenylacetic acid; Salmochelin-S4-Fe-III; D-Glycerate 2-phosphate; Salmochelin-S2; O6 antigen x4 core oligosaccharide lipid A; D Arabinose; 3 Nitrotyramine; 6 Aminopenicillanic acid; N Ribosylnicotinamide; 4 Hydroxyphenylacetic acid; Penicillin G; Phenylacetic acid; Aminoimidazole-riboside; 1-deoxy-D-xylulose; Salicin; 3-Phospho-D-glycerate; D Galactosamine; Raffinose; Ferrioxamine-G-fe; Undecaprenyl diphosphate galactose-rhamnose-mannose-abequose; D-Tagatose; L-gulonate; Ferrioxamine-G; Diacetyl C4H6O2.
Boundary reactions, extracellular space, both ways: Calcium; Cob(I)alamin; Chloride; CO2; Co2+; Copper; D-Glucose; H+; H2O; Fe2+; Iron (Fe3+); Potassium; Magnesium; Manganese; Molybdate; Sodium; Nicotinate; Ammonium; Nickel; Tungstate; O2; Phosphate; Zinc; Selenate; Selenite; Sulfate; Thiamin.
Boundary reactions, extracellular space, closed by default: Chitobiose.

Subsystem: Extracellular exchange